Osmoregulated periplasmic glucan (OPG) biosynthesis in Caulobacter vibrioides (strain NA1000 / CB15N) (Caulobacter crescentus)

Class: Glycan metabolism

Member: Glucans biosynthesis glucosyltransferase H, gene opgH (CCNA_02097), UniProt B8GX72, EC 2.4.1.-
  Location: Cell inner membrane; Multi-pass membrane protein
  Function: Involved in the biosynthesis of osmoregulated periplasmic glucans (OPGs).
  Evidence for the pathway: by sequence model
